Reaction: NADP+ + 8-[(1R,2R)-3-Oxo-2-{(Z)-pent-2-enyl}cyclopentyl]octanoate <-> H+ + NADPH + (15Z)-12-Oxophyto-10,15-dienoate (SABIO-RK)
Pathways: alpha-Linolenic acid metabolism; Biosynthesis of secondary metabolites; Metabolic pathways
KEGG Reaction: R03401